Pathway figure: Two protein degradation pathways
Paper: Dual functionality of MDM2 in PROTACs expands the horizons of targeted protein degradation. Junyi Zhao, et al. Biomark Res. 2025;13(NA). PMC12392632, F1

Caption: Two protein degradation pathways. A Ubiquitin–proteasome system. This system is the primary pathway for selective protein degradation in eukaryotic cells. It targets short-lived, misfolded, or damaged proteins for destruction in a tightly regulated process. The 26S proteasome, a barrel-shaped protease complex, recognizes ubiquitinated proteins, removes the ubiquitin tags via deubiquitinases, and unfolds and degrades substrates into short peptides. B Autophagy-lysosome pathway. Lysosomes are membrane-bound organelles containing hydrolytic enzymes that degrade macromolecules via autophagy or endocytosis. The key roles of lysosomes include the degradation of long-lived proteins, the clearance of aggregated proteins, and the recycling of organelles
